Pathway figure: NLRP3 Inflammasome: A New Target for the Treatment of CVD and Depression Comorbidity
Paper: NLRP3 Inflammasome: A New Target for the Treatment of CVD and Depression Comorbidity. Chen Chen, et al. Mediators Inflamm. 2025;2025(NA). PMC12585847, F2
Text mining of the figure suggests these Homo sapiens genes: MYD88, NLRP3, GSDMD, FADD, IL10

Caption: NLRP3 inflammatory vesicle activation pathway
